Glycolysis in Burkholderia pseudomallei (strain 1106a)

Class: Carbohydrate degradation

Sub-pathway: D-glyceraldehyde 3-phosphate and glycerone phosphate from D-glucose
Step 2 of 4: Glucose-6-phosphate isomerase, gene pgi (BURPS1106A_2347), UniProt A3NW90, EC 5.3.1.9
  alpha-D-glucose 6-phosphate = beta-D-fructose 6-phosphate [RHEA:11816]
  Location: Cytoplasm
  Evidence for the pathway: by sequence model

Sub-pathway: pyruvate from D-glyceraldehyde 3-phosphate
Step 3 of 5: 2,3-bisphosphoglycerate-dependent phosphoglycerate mutase, gene gpmA (BURPS1106A_0497), UniProt A3NR09, EC 5.4.2.11
  (2R)-2-phosphoglycerate = (2R)-3-phosphoglycerate [RHEA:15901]
  Evidence for the pathway: by sequence model
Step 4 of 5: Enolase, gene eno (BURPS1106A_2631), UniProt A3NX13, EC 4.2.1.11
  (2R)-2-phosphoglycerate = phosphoenolpyruvate + H2O [RHEA:10164]
  Cofactors: Mg(2+)
  Location: Cytoplasm. Secreted. Cell surface
  Function: Catalyzes the reversible conversion of 2-phosphoglycerate (2-PG) into phosphoenolpyruvate (PEP). It is essential for the degradation of carbohydrates via glycolysis.
  Evidence for the pathway: by sequence model
